A KEGG ortholog group

This ortholog is aspartic-type endopeptidase.
KEGG ortholog K28617
Symbol: OPSB
EC: 3.4.23.-
